Organism: not recorded
EC: 2.7.1.65 

## Reactions catalysed
scyllo-Inosamine + Adenosine triphosphate <=> Adenosine diphosphate + scyllo-Inosamine 4-phosphate

Enzyme or complex:  Putative ATP : scyllo-inosamine phosphotransferase (stsE)